CELF1
Type: protein
Organism: Homo sapiens
Identifier: Q92879
Protein name: CUGBP Elav-like family member 1

Curated causal relations that act on it:
AKT (protein family: AKT1, AKT2, AKT3) up-regulates the activity of CELF1 by phosphorylation at Ser28 (GQVPRTWsEKDLREL).
  Evidence (PMID 18570922; Mus musculus, C2C12 cell): CUG repeat binding protein, CUGBP1, is a key regulator of translation of proteins that are involved in muscle development and differentiation. In normal myoblasts, Akt kinase phosphorylates CUGBP1 at Ser28 and increases interactions of CUGBP1 with cyclin D1 mRNA.

AKT1 (RAC-alpha serine/threonine-protein kinase) up-regulates the activity of CELF1 by phosphorylation at Ser28 (GQVPRTWsEKDLREL).
  Evidence (PMID 18570922; Homo sapiens): In normal myoblasts, Akt kinase phosphorylates CUGBP1 at Ser28 and increases interactions of CUGBP1 with cyclin D1 mRNA.

CDK4 (Cyclin-dependent kinase 4) up-regulates the activity of CELF1 by phosphorylation at Ser302 (TSSGSSPsSSSSNSV).
  Evidence (PMID 16931514; Mus musculus): These studies showed that both the increased levels of CUGBP1 and cdk4-mediated hyper-phosphorylation of CUGBP1 are involved in the age-associated induction of the CUGBP1-eIF2 complex. The CUGBP1-eIF2 complex is bound to C/EBPbeta mRNA in the liver of old animals, and this binding correlates with the increased amounts of liver-enriched activator protein and liver-enriched inhibitory protein.